References for The Arsenite-Antimonite (ArsAB) Efflux Family (TC 3.A.4)
============================================================

Bruhn, D.F., J. Li, S. Silver, F. Roberto and B.P. Rosen (1996). The arsenical resistance operon of IncN plasmid R46. FEMS Microbiol. Lett. 139: 149-153.
Kuroda, M., S. Dey, O.I. Sanders and B.P. Rosen (1997). Alternate energy coupling of ArsB, the membrane subunit of the Ars anion-translocating ATPase. J. Biol. Chem. 272: 326-331.
Lee, S.-T., R.D. Nicholls, M.T.C. Jong, K. Fukai and R.A. Spritz (1995). Organization and sequence of the human P gene and identification of a new family of transport proteins. Genomics 26: 354-363.
Lin, Y.F., J. Yang, and B.P. Rosen. (2007). ArsD: an As(III) metallochaperone for the ArsAB As(III)-translocating ATPase. J. Bioenerg. Biomembr. 39(5-6): 453-458.
Rabus, R., D.L. Jack, D.J. Kelly and M.H. Saier, Jr. (1999). TRAP transporters: an ancient family of extracytoplasmic solute-receptor-dependent secondary active transporters. Microbiology 145: 3431-3445.
Rensing, C., M. Ghosh and B.P. Rosen (1999). Families of soft-metal-ion transporting ATPase. J. Bacteriol. 181: 5891-5897.
Rosen, B.R. (1996). Bacterial resistance to heavy metals and metalloids. JBIC 1: 273-277.
Ruan, X., H. Bhattacharjee, and B.P. Rosen. (2008). Characterization of the metalloactivation domain of an arsenite/antimonite resistance pump. Mol. Microbiol. 67: 392-402.
Silver, S., G. Ji, S. Bröer, S. Dey, D. Dou and B.P. Rosen (1993). Orphan enzyme or patriarch of a new tribe: The arsenic resistance ATPase of bacterial plasmids. Mol. Microbiol. 8: 637-642.
Walmsley, A.R., T. Zhou, M.I. Borges-Walmsley and B.P. Rosen (2001). A kinetic model for the action of a resistance efflux pump. J. Biol. Chem. 276: 6378-6391.
Xu, C., T. Zhou, M. Kuroda and B.P. Rosen (1998). Metalloid resistance mechanisms in prokaryotes. J. Biochem. 123: 16-23.